Koduru2022 - Lactobacillus casei subsp. casei ATCC 393 (BioModels MODEL2210190001): genome-scale metabolic model of Lacticaseibacillus casei
Publication: PMID 36476869, PMID 36476869
GEM reconstruction for Lactobacillus casei subsp. casei ATCC 393

The model has 1049 reactions, 880 metabolites and 683 genes. Metabolites by compartment: cytoplasm 725, extracellular 155.

Subsystems (reactions, genes):
- Transport reactions: 165, 142
- Exchange: 147, 0
- Purine and pyrimidine metabolism: 119, 68
- Vitamin compounds metabolism: 85, 57
- Fatty acid biosynthesis: 83, 17
- Alternate carbon metabolism: 59, 86
- Not in pathways: 48, 55
- Glycolysis / Gluconeogenesis: 25, 26
- Aminoacyl-tRNA biosynthesis: 24, 25
- Cysteine and methionine metabolism: 23, 15
- Terpenoid compounds metabolism: 21, 20
- Pyruvate metabolism: 21, 30
- Lysine biosynthesis: 18, 14
- Starch and sucrose metabolism: 17, 15
- Phenylalanine, tyrosine and tryptophan biosynthesis: 17, 13
- Peptidoglycan biosynthesis: 16, 13
- Glycerophospholipid metabolism: 15, 15
- Alanine, aspartate and glutamate metabolism: 14, 17
- Glycerophospholipid Metabolism: 13, 14
- Pentose phosphate pathway: 11, 11
- Butanoate metabolism: 10, 11
- Glycine, serine and threonine metabolism: 10, 10
- Histidine metabolism: 9, 15
- Valine, leucine and isoleucine degradation: 8, 8
- Heterolactic fermentation: 8, 9
- Propanoate metabolism: 8, 5
- Polyketide sugar unit biosynthesis: 7, 8
- Other amino acid metabolism: 6, 5
- Oxidative phosphorylation: 6, 20
- Arginine and proline metabolism: 5, 4
- Citrate cycle: 5, 9
- Glutathione metabolism: 5, 6
- Lipoteichoic acid biosynthesis: 4, 11
- Valine, leucine and isoleucine biosynthesis: 4, 2
- Biomass synthesis: 3, 0
- Benzoate degradation: 3, 2
- Arginine and Proline Metabolism: 3, 4
- Wall teichoic acid biosynthesis: 2, 5
- Exchange and demand reactions: 2, 0

Biomass reaction biomass equation: 2.57384 CRB_LCA + 0.03247 DNA_LCA + 0.000288 LTA_LCA + 2.6911 PROT_LCA + 0.14757 RNA_LCA + 27.2 ATP + 1e-05 Biotin + 1.8e-05 clpn_LCA + 0.0002 Coenzyme A + 27.2 H2O + 0.000164 lyspg_LCA + 0.0002 Nicotinamide adenine dinucleotide + 0.02383 peptido_LCA + 0.000625 pg_LCA + 1e-05 5,6,7,8-Tetrahydrofolate + 1e-05 Thiamine diphosphate + 0.0002 Undecaprenyl diphosphate => 27.2 ADP + 27.2 H+ + 27.2 Phosphate

Biomass reaction protein synthesis_LCA belonging to biomass version 6.0: 0.08302 L-Alanyl-tRNA(Ala) + 0.04492 L-Arginyl-tRNA(Arg) + 0.03743 L-Asparaginyl-tRNA(Asn) + 0.07767 L-Aspartyl-tRNA(Asp) + 0.306 ATP + 0.00177 L-Cysteinyl-tRNA(Cys) + 0.03544 L-Glutaminyl-tRNA(Gln) + 0.07248 L-Glutamyl-tRNA(Glu) + 0.08391 Glycyl-tRNA(Gly) + 2 GTP + 2.306 H2O + 0.02262 L-Histidyl-tRNA(His) + 0.06767 L-Isoleucyl-tRNA(Ile) + 0.08005 L-Leucyl-tRNA(Leu) + 0.06348 L-Lysine-tRNA (Lys) + 0.02793 L-Methionyl-tRNA (Met) + 0.03372 L-Phenylalanyl-tRNA(Phe) + 0.04396 L-Prolyl-tRNA(Pro) + 0.04097 L-Seryl-tRNA(Ser) + 0.06247 L-Threonyl-tRNA(Thr) + 0.00462 L-Tryptophanyl-tRNA(Trp) + 0.03209 L-Tyrosyl-tRNA(Tyr) + 0.08378 L-Valyl-tRNA(Val) => PROT_LCA + 0.306 ADP + 2 GDP + 2.306 H+ + 2.306 Phosphate + 0.08302 tRNA(Ala) + 0.04492 tRNA(Arg) + 0.03743 tRNA(Asn) + 0.07767 tRNA(Asp) + 0.00177 tRNA(Cys) + 0.10792 tRNA (Glu) + 0.08391 tRNA(Gly) + 0.02262 tRNA(His) + 0.06767 tRNA(Ile) + 0.08005 tRNA(Leu) + 0.06348 tRNA(Lys) + 0.02793 tRNA(Met) + 0.03372 tRNA(Phe) + 0.04396 tRNA(Pro) + 0.04097 tRNA(Ser) + 0.06247 tRNA(Thr) + 0.00462 tRNA(Trp) + 0.03209 tRNA(Tyr) + 0.08378 tRNA(Val)